Coenzyme A biosynthesis in Escherichia coli O139:H28 (strain E24377A / ETEC)

Class: Cofactor biosynthesis

Sub-pathway: CoA from (R)-pantothenate
Step 1 of 5: Pantothenate kinase, gene coaA (EcE24377A_4513), UniProt A7ZUJ0, EC 2.7.1.33
  (R)-pantothenate + ATP = (R)-4'-phosphopantothenate + ADP + H(+) [RHEA:16373]
  Location: Cytoplasm
  Evidence for the pathway: by sequence model
Step 4 of 5: Phosphopantetheine adenylyltransferase, gene coaD (EcE24377A_4135), UniProt A7ZTI5, EC 2.7.7.3
  (R)-4'-phosphopantetheine + ATP + H(+) = 3'-dephospho-CoA + diphosphate [RHEA:19801]
  Cofactors: Mg(2+)
  Location: Cytoplasm
  Function: Reversibly transfers an adenylyl group from ATP to 4'-phosphopantetheine, yielding dephospho-CoA (dPCoA) and pyrophosphate.
  Evidence for the pathway: by sequence model
